Equation: ent-copalyl diphosphate = ent-pimara-8(14),15-diene + diphosphate
Left side:
- ent-copalyl diphosphate [5β,9α,10α-labda-8(20),13-dien-15-yl diphosphate(3−)]: CHEBI:58553; formula C20H33O7P2, charge -3; SMILES C=C1CC[C@@H]2C(C)(C)CCC[C@@]2(C)[C@@H]1CC/C(C)=C/COP(=O)([O-])OP(=O)([O-])[O-]
Right side:
- ent-pimara-8(14),15-diene: CHEBI:50063; formula C20H32, charge 0; SMILES C=C[C@]1(C)C=C2CC[C@@H]3C(C)(C)CCC[C@@]3(C)[C@@H]2CC1
- diphosphate [diphosphate(3−)]: CHEBI:33019; formula HO7P2, charge -3; SMILES O=P([O-])([O-])OP(=O)([O-])O
Reaction SMILES (left to right): [H][C@]12CCC(=C)[C@@H](CC/C(C)=C/COP(=O)([O-])OP(=O)([O-])[O-])[C@]1(C)CCCC2(C)C>>[H][C@@]12CC[C@](C)(C=C)C=C1CC[C@]1([H])C(C)(C)CCC[C@@]21C.O=P([O-])([O-])OP(=O)([O-])O
Status: approved, chemically balanced.

Enzymes curated in Swiss-Prot (2 proteins, 2 organisms):
- Oryza sativa subsp. japonica (Rice): KSL5 (Q6Z5J6; physiological direction left-to-right; experimental; PMID:16861806, PMID:17456599)
- Aspergillus nidulans (strain FGSC A4 / ATCC 38163 / CBS 112.46 / NRRL 194 / M139) (Emericella nidulans): pbcA (A0A1U8QHE3; physiological direction left-to-right; curator inference; PMID:27098256)

Literature: PMID:16861806

Enzyme classification: EC 4.2.3.30, ent-pimara-8(14),15-diene synthase
Gene Ontology function: GO:0034282 ent-pimara-8(14),15-diene synthase activity
Cross-references: MetaCyc RXN-7788; KEGG R09121
Rhea entry RHEA:25540.
